Dovitinib lactate (USAN)
KEGG drug D08907
Also called: Dovitinib lactate hydrate (JAN)

Properties
* Formula: C21H21FN6O. C3H6O3. H2O
* Exact mass: 500.2183
* Mol weight: 500.52

Efficacy
* Antineoplastic, Receptor tyrosine kinase inhibitor

Targets
* FLT3 (CD135)
* PDGFRB
* KIT (CD117)
* FGFR3 (CD333)
* VEGFR1 (FLT1)
* VEGFR2 (KDR)
* VEGFR3 (FLT4)

Pathways of the targets
* MAPK signaling pathway (hsa04010)
* PI3K-Akt signaling pathway (hsa04151)

Interactions
* Drug interaction

Class
* Antineoplastic
* DG01918  Tyrosine kinase inhibitor
* DG01917  Receptor tyrosine kinase inhibitor

Classification
* Drug groups > Antineoplastic > DG01918  Tyrosine kinase inhibitor > DG01917  Receptor tyrosine kinase inhibitor
* Target-based classification of drugs > Protein kinases > Receptor tyrosine kinases (RTK) > PDGFR family > PDGFRB
* Target-based classification of drugs > Protein kinases > Receptor tyrosine kinases (RTK) > PDGFR family > KIT (CD117)
* Target-based classification of drugs > Protein kinases > Receptor tyrosine kinases (RTK) > PDGFR family > FLT3 (CD135)
* Target-based classification of drugs > Protein kinases > Receptor tyrosine kinases (RTK) > FGFR family > FGFR3 (CD333)
* Target-based classification of drugs > Protein kinases > Receptor tyrosine kinases (RTK) > VEGFR family > VEGFR1 (FLT1)
* Target-based classification of drugs > Protein kinases > Receptor tyrosine kinases (RTK) > VEGFR family > VEGFR2 (KDR)
* Target-based classification of drugs > Protein kinases > Receptor tyrosine kinases (RTK) > VEGFR family > VEGFR3 (FLT4)

Cross-references
* CAS: 915769-50-5
* PubChem: 96025590
* LigandBox: D08907
